Organism: Jannaschia sp. (strain CCS1)

Member: Bifunctional protein GlmU, gene glmU (Jann_3185), UniProt Q28MG0, EC 2.7.7.23, 2.3.1.157
  alpha-D-glucosamine 1-phosphate + acetyl-CoA = N-acetyl-alpha-D-glucosamine 1-phosphate + CoA + H(+) [RHEA:13725]
  N-acetyl-alpha-D-glucosamine 1-phosphate + UTP + H(+) = UDP-N-acetyl-alpha-D-glucosamine + diphosphate [RHEA:13509]
  Cofactors: Mg(2+)
  Location: Cytoplasm
  Function: Catalyzes the last two sequential reactions in the de novo biosynthetic pathway for UDP-N-acetylglucosamine (UDP-GlcNAc). The C-terminal domain catalyzes the transfer of acetyl group from acetyl coenzyme A to glucosamine-1-phosphate (GlcN-1-P) to produce N-acetylglucosamine-1-phosphate (GlcNAc-1-P), which is converted into UDP-GlcNAc by the transfer of uridine 5-monophosphate (from uridine 5-triphosphate), a reaction catalyzed by the N-terminal domain.
  Evidence for the pathway: by sequence model

Pathway: LPS lipid A biosynthesis (bacterial outer membrane biogenesis) in Jannaschia sp. (strain CCS1).
